Possible Homo sapiens genes, matched automatically to the figure's text: CYP2R1, CYP27B1, MOK

Caption: Vitamin D metabolic pathway.
Paper: Calcifediol: Why, When, How Much?. Simone Donati, et al. Pharmaceuticals (Basel). 2023 May;16(5). PMC10222038, F1
Pathway figure: Vitamin D metabolic pathway
